RHEA:35155: (S)-4,5-dihydroxypentane-2,3-dione = (2R,4S)-2-methyl-2,4-dihydroxydihydrofuran-3-one

Left side:
- (S)-4,5-dihydroxypentane-2,3-dione: CHEBI:29484; formula C5H8O4, charge 0; SMILES CC(=O)C(=O)[C@@H](O)CO
Right side:
- (2R,4S)-2-methyl-2,4-dihydroxydihydrofuran-3-one: CHEBI:71316; formula C5H8O4, charge 0; SMILES C[C@@]1(O)OC[C@H](O)C1=O
Reaction SMILES (left to right): CC(=O)C(=O)[C@@H](O)CO>>C[C@@]1(O)OC[C@H](O)C1=O
Status: approved, chemically balanced.
Cross-references: EcoCyc RXN-10015; MetaCyc RXN-10015

Literature: PMID:15350213
